MetaCyc pathway: arsenate detoxification III (mycothiol)

8 reactions in ModelSEED biochemistry, ordered through shared intermediates.

1. rxn03981 | mycothiol:NAD+ oxidoreductase | NAD + 2 Mycothiol <=> NADH + H+ + Mycothione | EC 1.8.1.15; dG'0 3.1 +/- 1.5 kcal/mol (dGPredictor)
2. rxn03982 | mycothiol:NADP+ oxidoreductase | NADP + 2 Mycothiol <=> NADPH + H+ + Mycothione | EC 1.8.1.15; dG'0 3.1 +/- 1.5 kcal/mol (dGPredictor)
3. rxn17268 | mycothiol-disulfide reductase | 2 Mycothiol + NAD-P-OR-NOP <=> H+ + Mycothione + NADH-P-OR-NOP | EC 1.8.1.15
4. rxn21471 | ArsC1 | H+ + Arsenate + Mycothiol => H2O + arseno-mycothiol | EC 2.8.4.2
5. rxn21473 | mycoredoxin | arseno-mycothiol + Mycoredoxins <=> Arsenite + Mycothiol-mycoredoxin-mixed-disulfides | EC 1.20.4.3
6. rxn21472 | mycothiol:mycothiol-mycoredoxin disulfide mycothiol transferase | Mycothiol + Mycothiol-mycoredoxin-mixed-disulfides <=> Mycothione + Mycoredoxins
7. rxn42656 | unnamed reaction | arseno-mycothiol + L-Cysteine-Desulfurases <=> Arsenite + Mycothiol-mycoredoxin-mixed-disulfides | EC 1.20.4.3
8. rxn45572 | mycothiol:mycothiol-mycoredoxin disulfide mycothiol transferase | Mycothiol + Mycothiol-mycoredoxin-mixed-disulfides <=> Mycothione + L-Cysteine-Desulfurases

Classes: Arsenate Detoxification; Detoxification